Target: TAAR3
Class: G protein-coupled receptor
Family: TAAR2, TAAR3, TAAR4p, TAAR5, TAAR6, TAAR8, TAAR9
Genes: human TAAR3P; mouse Taar3; rat Taar3

Ligands:
1. Endogenous: isoamylamine (agonist, full agonist; pEC50 5.0; mouse; PMID 16878137)